AGA2 (SGD:S000003000)
Organism: Saccharomyces cerevisiae S288C
Type: Gene Ontology causal activity model

Annotated activities:
- AGA2 has cell adhesion molecule binding [direct assay: PMID 7957044]
- AGA2 acts in agglutination involved in conjugation with cellular fusion [direct assay: PMID 1756718]
Other statements:
- AGA2 (located in endoplasmic reticulum) [high throughput direct assay: PMID 26928762]
- AGA2 (located in fungal-type cell wall) [direct assay: PMID 1756718]
- AGA2 (located in fungal-type vacuole) [high throughput direct assay: PMID 26928762]